Organism: Escherichia coli K-12 MG1655
Source: EcoCyc 27.1

Steps:
1. 2-oxoglutarate + a [2-oxoglutarate dehydrogenase E2 protein] N6-lipoyl-L-lysine + H+ => a [2-oxoglutarate dehydrogenase E2 protein] N6-S-succinyldihydrolipoyl-L-lysine + CO2 (EC 1.2.4.2)
   enzyme: 2-oxoglutarate decarboxylase, encoded by sucA (b0726); cofactors: thiamine diphosphate, Mg2+; inhibited by oxaloacetate; Km 2-oxoglutarate 100 µM; evidence: experimental, PMID 17367808. Note: E1(o) activity was analyzed by mixing purified E1(o) enzyme with E2(o) and E3 enzymes in vitro and monitoring the formation of NADH spectrophotometrically [PMID 17367808]. The [PMID 6380583] data are for E. coli B.
   follows step 3
2. coenzyme A + a [2-oxoglutarate dehydrogenase E2 protein] N6-S-succinyldihydrolipoyl-L-lysine => succinyl-CoA + a [2-oxoglutarate dehydrogenase E2 protein] N6-dihydrolipoyl-L-lysine (EC 2.3.1.61)
   enzyme: dihydrolipoyltranssuccinylase, encoded by sucB (b0727); evidence: experimental, PMID 5335914
3. a [2-oxoglutarate dehydrogenase E2 protein] N6-dihydrolipoyl-L-lysine + NAD+ => a [2-oxoglutarate dehydrogenase E2 protein] N6-lipoyl-L-lysine + NADH + H+ (EC 1.8.1.4)
   enzyme: dihydrolipoate dehydrogenase, encoded by lpd (b0116); cofactors: FAD; inhibited by NADH; Km NAD+ 1820 µM; evidence: experimental, PMID 3066354

Genes (3): sucA, sucB, lpd

The pathway described above is: 2-oxoglutarate decarboxylation to succinyl-CoA

Identifier: PWY-5084
Synonyms: 2-oxoglutarate dehydrogenase complex; 2-ketoglutarate dehydrogenase complex; 2-oxoglutarate dehydrogenase system; 2-ketoglutarate dehydrogenase system; α-ketoglutarate dehydrogenase system
Pathway class: Respiration
Evidence: experimental
References: PMID 21809826, 17927566, 4578971

Summary:
General Background

The 2-oxo acid dehydrogenase complexes of E. coli convert 2-oxo acids to the corresponding acyl-CoA derivatives and produce NADH and CO2. These large, multienzyme complexes include the pyruvate dehydrogenase complex (PDHC) (see pyruvate decarboxylation to acetyl CoA I) and the 2-oxoglutarate dehydrogenase complex (OGDHC, shown here). They consist of three enzyme components, a 2-oxo acid dehydrogenase (decarboxylating) (E1), a dihydrolipoamide acyltransferase (E2), and a dihydrolipoamide dehydrogenase (E3). Components E1 and E2 are unique to each enzyme, while component E3 is functionally interchangeable between the two complexes [PMID 6311808]. E3 also functions in the glycine cleavage.

The E. coli K-12 2-oxoglutarate dehydrogenase complex comprises 12, 24, and 2 units of the E1(o), E2(o), and E3 components, respectively whereas the pyruvate dehydrogenase comprises 24, 24, and 12 units of the E1(p), E2(p), and E3 components, respectively. In both E. coli enzymes the octahedral core of the complex is made up of 24 E2 units which contain lipoyllysine and binding sites for dimers of the other two subunits which are flexibly tethered to the E2 core [PMID 16338405]. The three subunits of the E. coli OGDHC are a 2-oxoglutarate decarboxylase, thiamine-requiring E1(o) encoded by sucA, a 2-oxoglutarate dehydrogenase E2 subunit E2(o) encoded by sucB, and the lipoamide dehydrogenase E3 encoded by lpd (synonym lpdA).

About This Pathway

The pathway illustrated here shows the reactions catalyzed by the 2-oxoglutarate dehydrogenase complex, a key, rate-limiting enzyme of the TCA cycle I (prokaryotic). These reactions can be summarized by the general reaction 2-oxoglutarate + coenzyme A + NAD+ => succinyl-CoA + CO2 + NADH which is the form commonly found in the TCA cycle. 

During the OGDHC reaction cycle, 2-oxoglutarate is bound and decarboxylated by E1(o), a thiamin-diphosphate cofactor containing enzyme. The succinyl group is transferred to the lipoyl domain of E2(o) where it is carried to the active site and transferred to coenzyme A, forming succinyl-CoA. During this transfer the lipoyl group is reduced to dihydrolipoyl. The succinyl-CoA is released and the lipoyl domain of E2(o) is oxidized by E3 via transfer of protons to NAD, forming NADH and regenerating the lipoyl group back to lipoyllysine for another cycle [PMID 16338405].

Under aerobic growth conditions the OGDHC not only catalyzes a key reaction in the TCA cycle, it also provides succinyl-CoA for methionine and lysine biosynthesis (see pathways L-methionine biosynthesis I and L-lysine biosynthesis I), the latter pathway also leading to peptidoglycan biosynthesis. The synthesis of the OGDHC is repressed by anaerobiosis and is also subject to glucose repression. It is induced by aerobic growth on acetate [PMID 6311808, 5319784].

Reviews: Cronan, J.E., and D. LaPorte (2006) "Tricarboxylic Acid Cycle and Glyoxylate Bypass" EcoSal 3.5.2, and Cronan, J.E. (2008) "Biotin and Lipoic Acid: Synthesis, Attachment, and Regulation" EcoSal 3.6.3.5
